Automatic matches of the figure's words to Homo sapiens gene names (unchecked): IGF2, BNIP3, NANOG, SOX2, ZEB2

Caption: Potential pathways linking hypoxia to CSCs and EMT in tumor aggressiveness. Hypoxic stress increases the stability and expression of the HIFs, especially HIF-1 and 2 in the cells under tumor microenvironment. The activation of HIF signaling pathways up-regulate (1) tumor angiogenesis via the regulation of VEGF, VEGFR1, and Ang-2; (2) the maintenance of CSC phenotype and function via the regulation of Oct4, Nanog, and Sox2; (3) the induction of EMT characteristics via regulation of ZEB2, Snail, Twist, Slug, TGF-β, Wnt, and Notch; and (4) the metabolic adaptation of hypoxic stress via regulation of Glut 1,2, CAIX, LDH-5, IGF-2, and BNIP3. These regulations result in tumor growth, invasion, metastasis, treatment resistance, and recurrence. Complex interlinking of HIF pathway to NF-κB, Akt/mTOR, Notch, Wnt/β-catenin, and Hedgehog signaling pathways increases the contribution of HIF signaling pathway to tumor aggressiveness by the regulation of angiogenesis, CSCs, EMT, and metabolic shifts. Hypoxia also induces the altered expression of miRNAs, for examples, the up-regulation of miR-21, miR-210, and miR-373; and the down-regulation of let-7, miR-20, miR-22, and miR-101 in the tumor cells. The deregulation of the hypoxia-associated miRNAs may enhance tumor angiogenesis, CSC and EMT characteristics through the modulation of multiple signaling pathways. Natural agents such as isoflavones, curcumin, DIM, lycopene, resveratrol, and EGCG have been demonstrated to modulation of these signaling pathways, potentially by the differential regulation of hypoxia-mediated miRNAs, leading to the inhibition/attenuation of tumor aggressiveness.
Paper: The biological kinship of hypoxia with CSC and EMT and their relationship with deregulated expression of miRNAs and tumor aggressiveness. Bin Bao, et al. Biochim Biophys Acta. ;1826(2):272-296. PMC3788359, Fig. 3
Pathway figure: Pathways linking hypoxia to CSCs and EMT in tumor aggressiveness
